A mathematical model

Component kinetic_constants
  values: k11 = 110 second order rate constant, k11_ = 25 first order rate constant, k71 = 0.1 first order rate constant, k72 = 60 first order rate constant, k12 = 110 second order rate constant, k12_ = 0.2 first order rate constant, k51 = 7 first order rate constant, k52 = 0 first order rate constant, k41 = 60 first order rate constant, k31 = 500 first order rate constant, k32 = 50 first order rate constant, k42 = 70 first order rate constant, k22 = 100 first order rate constant, k22_ = 17 first order rate constant, k21 = 100 first order rate constant, k21_ = 0.2 first order rate constant
Component PB
  values: PB = 0.1 micromolar
  d(PB)/dtime = k11_ * PC1 + k71 * PF1 + kreset1 * PG1 + k12_ * PC2 + k72 * PF2 - (k11 * A1 * PB + k12 * A2 * PB)
Component A1
  values: A1 = 0.1 micromolar
  d(A1)/dtime = k11_ * PC1 - k11 * A1 * PB
Component A2
  values: A2 = 0.1 micromolar
  d(A2)/dtime = k12_ * PC2 - k12 * A2 * PB
Component PC1
  values: PC1 = 0.1 micromolar
  d(PC1)/dtime = k11 * A1 * PB - (k11_ + k21) * PC1 + k21_ * PD1
Component PD1
  values: PD1 = 0.1 micromolar
  d(PD1)/dtime = k21 * PC1 - (k21_ + k31) * PD1
Component PE1
  values: PE1 = 0.1 micromolar
  d(PE1)/dtime = k31 * PD1 - k41 * PE1
Component PF1
  values: PF1 = 0.1 micromolar
  d(PF1)/dtime = k41 * PE1 - (k51 + k71) * PF1
Component PG1
  values: PG1 = 0.1 micromolar
  d(PG1)/dtime = k51 * PF1 - kreset1 * PG1
Component PC2
  values: PC2 = 0.1 micromolar
  d(PC2)/dtime = k12 * A2 * PB - (k12_ + k22) * PC2 + k22_ * PD2
Component PD2
  values: PD2 = 0.1 micromolar
  d(PD2)/dtime = k22 * PC2 - (k22_ + k32) * PD2
Component PE2
  values: PE2 = 0.1 micromolar
  d(PE2)/dtime = k32 * PD2 - k42 * PE2
Component PF2
  values: PF2 = 0.1 micromolar
  d(PF2)/dtime = k42 * PE2 - (k52 + k72) * PF2
Component kreset1
  values: kreset1 = 35 first order rate constant

This is A mathematical model for elongation of a peptide chain (CellML model, repository ModelEngineering/ExplorerSB).

Publication: PMID 14607290

This CellML model runs in both OpenCell and COR. The units have been checked and they are consistent. We are unsure as to whether or not this CellML model recreates the results of the original model as there are no simple concentration against time simulation figures in the published paper to compare it with.
ABSTRACT: A mathematical model is presented for the steps in the elongation process, and the steady-state elongation rate as a function of the amino acid concentrations is found. In addition, the reset sub-process of the elongation process is modeled. The rate of elongation of peptide chains is found to be a function of the concentration of the amino acid to be bound and the concentration of all other amino acids. In addition, the overall elongation rate depends on the concentrations of elongation factors.
The original paper reference is cited below:
A Mathematical Model for Elongation of a Peptide Chain, Andrew Heyd and Donald A. Drew, 2003, Bulletin of Mathematical Biology, 65, 1095-1109. PubMed ID: 14607290